Phosphatidylethanolamine biosynthesis in Bartonella henselae (strain ATCC 49882 / DSM 28221 / CCUG 30454 / Houston 1) (Rochalimaea henselae)

Class: Phospholipid metabolism

Sub-pathway: phosphatidylethanolamine from CDP-diacylglycerol
Step 2 of 2: Phosphatidylserine decarboxylase proenzyme, gene psd (BH05210), UniProt Q6G5G6, EC 4.1.1.65
  a 1,2-diacyl-sn-glycero-3-phospho-L-serine + H(+) = a 1,2-diacyl-sn-glycero-3-phosphoethanolamine + CO2 [RHEA:20828]
  Cofactors: pyruvate
  Location: Cell membrane; Peripheral membrane protein
  Function: Catalyzes the formation of phosphatidylethanolamine (PtdEtn) from phosphatidylserine (PtdSer).
  Evidence for the pathway: by sequence model
